Operon: yciW
Species: Escherichia coli K-12 MG1655
Database: RegulonDB 14.5
Location: 1348980-1350107, reverse strand
Promoter sequences: the transcription start is the capital letter

Genes in order:
1. yciW (b1287): putative peroxidase YciW

Transcription units:
- yciW, from promoter yciWp (sigma70), start -25 from yciW, sequence ctgatatttgttatcgccgatccgtctttctccccttcccgccttgcgtcaggataacgaTttcctttacgaccaaggagc; activated by CysB. Weak evidence.
